Type: protein
Organism: Homo sapiens

Targets:
1. [this protein] up-regulates the activity of ATR by binding. PMID 28426283
2. [this protein] up-regulates the activity of ATRIP by binding. PMID 28426283
3. [this protein] down-regulates the activity of ME1 by phosphorylation at Ser336. PMID 31735643
4. [this protein] down-regulates VDAC1 by phosphorylation at Ser193. PMID 20230784
5. [this protein] destabilizes VHL by phosphorylation at Ser168. PMID 23255108

Regulator: NEK1
Identifier: Q96PY6
Protein name: Serine/threonine-protein kinase Nek1